YY1 orchestrates TME remodeling to drive drug resistance
Yin Yang 1 (YY1) as a Central Node in Drug Resistance Pathways: Potential for Combination Strategies in Cancer Therapy. Zhiyan Li, et al. Biomolecules. 2025 Aug;15(8). PMC12383853, F5

YY1 orchestrates TME remodeling to drive drug resistance. YY1 regulates glycolysis via HIF-1a and G6PD and creates an acidic hypoxic niche. It also upregulates CD47 to block macrophage phagocytosis and induces T cell exhaustion by repressing IL-2, GALC, TGF-b, IL-10, and FOXP3. Additionally, YY1 mediates TKI resistance through the IL-32/b-5-integrin/AKT pathway and activates the IL-18/NF-κB axis to downregulate MRP2, forming an inflammatory feedback loop. This metabolic–immune crosstalk enables tumor cells to escape immune surveillance and resist therapy-induced cell death, thereby developing drug resistance. Arrows are used to show activation; arrows terminated with a bar represent inhibition

Automatic matches of the figure's words to Homo sapiens gene names (unchecked): CD4, LAG3, EZH2, YY1, CD47, G6PD, SRC, IL32, FOXP3, KRAS, SRF, PDK1, ING5, HK2, ACLY, PLK1, AKR1C3, GALC, EGFR
